AMP biosynthesis via salvage pathway in Shewanella halifaxensis (strain HAW-EB4)

Class: Purine metabolism

Sub-pathway: AMP from ADP
Step 1 of 1: Adenylate kinase, gene adk (Shal_1598), UniProt B0TP07, EC 2.7.4.3
  AMP + ATP = 2 ADP [RHEA:12973]
  Location: Cytoplasm
  Function: Catalyzes the reversible transfer of the terminal phosphate group between ATP and AMP. Plays an important role in cellular energy homeostasis and in adenine nucleotide metabolism.
  Evidence for the pathway: by sequence model

Sub-pathway: AMP from adenine
Step 1 of 1: Adenine phosphoribosyltransferase, gene apt (Shal_1589), UniProt B0TNZ8, EC 2.4.2.7
  AMP + diphosphate = 5-phospho-alpha-D-ribose 1-diphosphate + adenine [RHEA:16609]
  Location: Cytoplasm
  Evidence for the pathway: by sequence model
